MNXR105556: Amino Acid-Polyamine-Organocation (APC)

Reaction: L-asparagine [side 1] + L-methionine [side 2] = L-asparagine [side 2] + L-methionine [side 1]
Mass and charge balanced. Transport between compartments.
Compounds:
- L-asparagine (MNXM1107821; chebi:58048), C4H8N2O3, charge 0, SMILES NC(=O)C[C@H]([NH3+])C(=O)[O-]
- L-methionine (MNXM738804; chebi:57844), C5H11NO2S, charge 0, SMILES CSCC[C@H]([NH3+])C(=O)[O-]
EC numbers: 2.A.3.8.1

The same reaction in each source database:
- BiGG r1603 (Amino Acid-Polyamine-Organocation (APC)): L-Methionine [cytosol] + L-Asparagine [extracellular] = L-Asparagine [cytosol] + L-Methionine [extracellular]
- VMH r1603: L-asparagine [cytosol] + L-methionine [extracellular] => L-asparagine [extracellular] + L-methionine [cytosol]
